Reaction: water (CHEBI:15377) + Met-Ala (CHEBI:73610) => L-alanine (CHEBI:16977) + L-methionine (CHEBI:16643)

Catalytic residues:
- Asp82 (Asp82 in PDB 1xgm chain A, CATH 3.90.230.10): metal ligand
- His153 (His153 in PDB 1xgm chain A, CATH 3.90.230.10): metal ligand
- Asp93 (Asp93 in PDB 1xgm chain A, CATH 3.90.230.10): metal ligand
- Glu280 (Glu280 in PDB 1xgm chain A, CATH 3.90.230.10): metal ligand
- His161 (His161 in PDB 1xgm chain A, CATH 3.90.230.10): electrostatic stabiliser
- Glu187 (Glu187 in PDB 1xgm chain A, CATH 3.90.230.10): metal ligand, proton acceptor, proton donor

Mechanism proposal 1 (rating 3 of 3): Water is polarised by coordinating to Zinc which is a strong Lewis acid as a result Glu 187 can more easily abstract a proton from the activated water molecule. The activated hydroxide can then nucleophilically attack the carbon of the scissille peptide bond and produce an oxyanion intermediate which is stabilised by coordination to zinc and hydrogen bonding to His 161. The oxyanion will then initiate an elimination which results in the cleavage of the peptide bond releasing the terminal Methionine. The N-terminal product then accepts a proton from Glu 187.
Step 1. Glu187 deprotonates the Iron activated water.
Step 2. The activated hydroxide attacks the peptide carbonyl in a nucleophilic addition producing an oxyanion intermediate.
Step 3. The oxyanion initiates an elimination which results in the cleavage of the peptide bond. The N-terminal amino group accepts a proton from Glu187.
Chemical components: bimolecular nucleophilic addition, overall product formed, native state of enzyme regenerated, proton transfer, unimolecular elimination by the conjugate base, intermediate collapse, overall reactant used, intermediate formation, rate-determining step
References: (PMID:9811545); (PMID:12044150); (PMID:15628852); (PMID:19019076); (PMID:17523636)

The enzyme is methionyl aminopeptidase (EC 3.4.11.18), M-CSA entry 917. Reference protein: map (P56218) of Pyrococcus furiosus (strain ATCC 43587 / DSM 3638 / JCM 8422 / Vc1).
Methionine aminopeptidase (MAP) catalyses the hydrolytic cleavage of the N-terminal methionine from newly synthesised polypeptides. These enzymes have a requirement for a divalent metal which has been shown to be feasible with multiple different metal ions including Co(II), Mn(II), Fe(II) and Zn(II) with Zinc showing to be the lowest activation energy .
